Putative electron transfer flavoprotein subunit YgcQ (ygcQ, b2769, UniProt Q46907)

Organism: Escherichia coli K-12 MG1655
General function: oxidation-reduction process
Specific function: May play a role in a redox process.

Gene Ontology:
Function: electron carrier activity; flavin adenine dinucleotide binding; oxidation-reduction process